L-tyrosine biosynthesis I

Organisms with evidence: Arabidopsis thaliana, Salinispora tropica, Escherichia coli str. K-12 substr. MG1655, Bacillus subtilis, Actinoalloteichus caeruleus, Prunella vulgaris, Saccharomyces cerevisiae, Tapinella panuoides, Pseudomonas aeruginosa, Homo sapiens, Rattus norvegicus
Source: MetaCyc

Identifier: TYRSYN
Pathway class: L-tyrosine Biosynthesis
Part of: superpathway of aromatic amino acid biosynthesis; superpathway of L-tyrosine biosynthesis
Linked pathways: prephenate -> L-phenylalanine biosynthesis I
Expected taxonomic range: Fungi; Viridiplantae; Bacteria; Archaea
Key reactions: prephenate dehydrogenase

Steps:
1. chorismate <=> prephenate (EC 5.4.99.5; CHORISMATEMUT-RXN)
   enzyme: chorismate mutase [Arabidopsis thaliana], encoded by AtCM2 (At5g10870); located in cytosol
   enzyme: chorismate mutase [Salinispora tropica], encoded by Strop_3818 (A4XBF0)
   enzyme: chorismate mutase, gene not recorded (protein AroH); inhibited by prephenate
   enzyme: chorismate mutase [Escherichia coli], encoded by tyrA (b2600); inhibited by L-tyrosine, prephenate; located in cytosol
   enzyme: chorismate mutase [Arabidopsis thaliana], encoded by AtCM1 (At3g29200); activated by L-tryptophan (allosteric); inhibited by L-phenylalanine (allosteric), L-tyrosine (allosteric); located in chloroplast
   enzyme: chorismate mutase [Arabidopsis thaliana], encoded by CM3 (At1g69370); activated by L-tryptophan (allosteric); inhibited by L-tyrosine (allosteric), L-phenylalanine (allosteric); located in chloroplast
   enzyme: chorismate mutase [Escherichia coli], encoded by pheA (b2599); inhibited by (S)-2-hydroxyglutarate, prephenate (competitive), citrate (competitive), L-phenylalanine (allosteric), 2,4,6-trinitrobenzene sulfonate; located in cytosol
   enzyme: chorismate mutase [Bacillus subtilis], encoded by aroA
   enzyme: chorismate mutase [Bacillus subtilis], encoded by aroH; located in cytosol
2. prephenate + NAD+ => 3-(4-hydroxyphenyl)pyruvate + CO2 + NADH (EC 1.3.1.12; PREPHENATEDEHYDROG-RXN)
   enzyme: prephenate dehydrogenase [Actinoalloteichus caeruleus], encoded by novF (Q9L9G2)
   enzyme: prephenate dehydrogenase [Escherichia coli], encoded by tyrA (b2600); inhibited by L-tyrosine (competitive); located in cytosol
3. 3-(4-hydroxyphenyl)pyruvate + L-glutamate <=> L-tyrosine + 2-oxoglutarate (EC 2.6.1.1, 2.6.1.57, 2.6.1.5, 2.6.1.27; TYROSINE-AMINOTRANSFERASE-RXN)
   enzyme: tyrosine aminotransferase [Prunella vulgaris], encoded by tat (A0A0U1ZFM1); cofactors: pyridoxal 5'-phosphate; located in cytosol
   enzyme: L-tyrosine transaminase, gene not recorded; activated by pyridoxal 5'-phosphate
   enzyme: L-tyrosine:2-oxoglutarate aminotransferase [Saccharomyces cerevisiae], encoded by ARO8 (YGL202W); cofactors: pyridoxal 5'-phosphate
   enzyme: L-tyrosine:2-oxoglutarate aminotransferase [Tapinella panuoides], encoded by atrD (B7STY2)
   enzyme: tyrosine aminotransferase [Pseudomonas aeruginosa], encoded by phhC (PA0870)
   enzyme: L-tyrosine:2-oxoglutarate aminotransferase [Saccharomyces cerevisiae], encoded by ARO9 (YHR137W)
   enzyme: L-tyrosine:2-oxoglutarate aminotransferase [Arabidopsis thaliana], encoded by TAA1 (At1g70560); located in cytoplasm
   enzyme: tyrosine aminotransferase, gene not recorded (protein subunit TAT 2); inhibited by α-aminooxy-β-phenylpropionate, (R)-3-(3,4-dihydroxyphenyl)lactate, carboxymethoxylamine
   enzyme: tyrosine aminotransferase [Homo sapiens], encoded by TAT (P17735); cofactors: pyridoxal 5'-phosphate
   enzyme: tyrosine aminotransferase [Rattus norvegicus], encoded by Tat (P04694); cofactors: pyridoxal 5'-phosphate
   enzyme: tyrosine aminotransferase [Escherichia coli], encoded by aspC (b0928); located in cytosol
   enzyme: tyrosine aminotransferase [Escherichia coli], encoded by tyrB (b4054); cofactors: pyridoxal 5'-phosphate; inhibited by 3-methyl-2-oxobutanoate, L-leucine, L-tyrosine; located in cytosol
   enzyme: tyrosine aminotransferase, gene not recorded (protein subunits of TAT1); inhibited by (R)-3-(3,4-dihydroxyphenyl)lactate, α-aminooxy-β-phenylpropionate, carboxymethoxylamine
   enzyme: tyrosine aminotransferase [Bacillus subtilis], encoded by aroJ

Genes (20): AtCM2, Strop_3818, tyrA, AtCM1, CM3, pheA, aroA, aroH, novF, tat, ARO8, atrD, phhC, ARO9, TAA1, TAT, Tat, aspC, tyrB, aroJ
